# mRNA capping
Organism: Homo sapiens
Source: UniProt keyword, keyword

Members (7):
1. CMTR1, CMTR2, NCBP1, NCBP3, RAMAC, RNGTT, RNMT